Curated chemical-gene interactions, Comparative Toxicogenomics Database
Organism: Homo sapiens

Interactions in context:
- FMO3 protein results in increased susceptibility to the compound (PMID 12093470)

Compound: alpha-naphthyl thiourea (MeSH C005277)
